Type: synthetic organic

Targets:
1. CoV 3C-like (main) protease (inhibitor, inhibition; pKi 9.7; sars-cov-2; PMID 42461134)
2. CoV 3C-like (main) protease (inhibitor, inhibition; pIC50 8.3; sars-cov-2; PMID 42461134)
3. CoV 3C-like (main) protease (inhibitor, inhibition; pIC50 7.2; mers-cov; PMID 42461134)

Ligand: AVI8122